Curated chemical-gene interactions, Comparative Toxicogenomics Database
Organism: Bombina orientalis

The compound results in decreased activity of protein:
- CYP19A1 (PMID 20377353)

Compound: 4-nonylphenol (MeSH C041594)
